Candidate Homo sapiens genes, from OCR of the figure and alias matching: SRC, AHR, ARNT, NQO1
Candidate Mus musculus genes, from OCR of the figure and alias matching: Src, Ahr, Arnt, Nqo1

Caption: The AHR signaling pathway. Prior to ligand binding, the AHR (Aryl hydrocarbon receptor) is located in the cytoplasm as a complex comprising menu proteins, including Hsp90 (Heat shock protein 90), XAP2: (Hepatitis B virus X-associated protein 2), p23, and Src Kinase. Upon entry of the ligand-AHR into the nucleus, the associated proteins are dissociated, and the ligand-AHR complex binds to the ARNT (Aryl hydrocarbon receptor nuclear translocator,), which, in turn, binds to the AHRE (Aryl hydrocarbon receptor responsive elements) on the CYP1A1 promoter, leading to transcriptional activation of CYP1A1 and other phase II genes.
Paper: The Aryl Hydrocarbon Receptor (AHR): A Novel Therapeutic Target for Pulmonary Diseases?. Binoy Shivanna, et al. Int J Mol Sci. 2022 Feb;23(3):1516. PMC8836075, F2
Pathway figure: Aryl Hydrocarbon Receptor (AHR): A Novel Therapeutic Target for Pulmonary Diseases?
